RhaS regulon
Enterobacter sp. 638, RegPrecise 3

Biological process: Rhamnose utilization
Effector: Rhamnose
Regulator family: AraC
Regulator locus tag: Ent638_4066
Regulog: RhaS - Enterobacteriales
Regulator type: Transcription factor
Regulation mode: activator
Size: 14 genes in 4 operons
Method: comparative genomics reconstruction; positions are relative to the first gene's start codon

Regulated operons:
Operon rhaT
  Site: TTAACGCGTTGATTGCCA-(15)-CGGCAACCTTCTGAAGGT at -127 (score 8.3)
  rhaT (Ent638_4064): L-rhamnose:proton symporter
Operon rhaS-rhaR
  Site: ACCTTCTCGCCACTGACA-(15)-TGGCAAGGAATCAAAGAT at -245 (score 9.1)
  rhaS (Ent638_4066): L-rhamnose operon transcriptional activator RhaS, AraC family
  rhaR (Ent638_4065): L-rhamnose operon transcriptional activator RhaR, AraC family
Operon rhiT-rhiN
  Site: CTCTTTGCATTATTGCCA-(15)-TGGCAGAAACAGAAAGGT at -146 (score 11.1)
  rhiT (Ent638_2444): Rhamnogalacturonide transporter
  rhiN (Ent638_2443): Rhamnogalacturonyl hydrolase (EC 3.2.1.172)
Operon rhaB-rhaA-rhaD-rhaF-rhaG-rhaH-rhaJ-rhaZ-rhaM
  Site: ATCTTTGATTCCTTGCCA-(15)-TGTCAGTGGCGAGAAGGT at -107 (score 10.1)
  rhaB (Ent638_4067): Rhamnulokinase (EC 2.7.1.5)
  rhaA (Ent638_4068): L-rhamnose isomerase (EC 5.3.1.14)
  rhaD (Ent638_4069): Rhamnulose-1-phosphate aldolase (EC 4.1.2.19)
  rhaF (Ent638_4070): L-rhamnose ABC transporter, periplasmic rhamnose-binding protein
  rhaG (Ent638_4071): L-rhamnose ABC transporter, duplicated ATP-binding component
  rhaH (Ent638_4072): L-rhamnose ABC transporter, permease component 1
  rhaJ (Ent638_4073): L-rhamnose ABC transporter, permease component 2
  rhaZ (Ent638_4074): L-lactaldehyde reductase
  rhaM (Ent638_4075): L-rhamnose mutarotase
